Complex: DNA polymerase delta
Species: Homo sapiens
Database: CORUM
Description: DNA polymerase delta four-subunit holoenzyme is strongly stimulated by PCNA, whereas the DNA polymerase delta core complex (POLD1 and POLD2 subunit) is only weakly stimulated by PCNA (PMID:12403614). Poymerase delta holoenzyme responds to DNA damage, but the p12 subunit (POLD4) is rapidly degraded in response to genotoxic challenges leading to the in vivo conversion of the polymerase delta tetrameric form (Pol delta4) to the active polymerase delta trimeric form (Pol delta3). The authors could show, that the polymerase delta at the DNA damage site is the Pol delta 3 lacking p12. (PMID:22801543)
Synonyms: DNA polymerase delta holoenzyme
Functions: DNA binding; DNA-directed DNA polymerase activity; nucleus; DNA replication; DNA repair; delta DNA polymerase complex
Drugs: Gemcitabine and cytarabine inhibited DNA polymerase delta only at higher concentrations than those required to inhibit DNA polymerase alpha (PMID: 10755321).
Cell line: HeLa cells; in vitro (four human Pol delta subunits coexpressed in Sf9 cells)
Purification: anti bait coimmunoprecipitation; chromatography technology; zz tag
Reference: PMID 12403614

Subunits (4):
- POLD1 (DNA polymerase delta 1, catalytic subunit): DNA polymerase delta catalytic subunit
- POLD2 (DNA polymerase delta 2, accessory subunit): DNA polymerase delta subunit 2
- POLD3 (DNA polymerase delta 3, accessory subunit): DNA polymerase delta subunit 3
- POLD4 (DNA polymerase delta 4, accessory subunit): DNA polymerase delta subunit 4
